Relations of Homo sapiens PIGO in Recon X, through Pathway Commons
Pathway Commons derived these pairs by rule from the database's reactions. Any PMIDs belong to those reactions, and may not test the pair.

PIGO catalyses a step that follows the step catalysed by CEPT1 [PMID 8463218, 10191259, 10781593, 10893425, 12216837, 12221122 and 3 more]; CHPT1 [PMID 8463218, 10191259, 10781593, 12221122, 15208306, 15632136]; PIGB [PMID 8463218, 8861954, 10781593]; PIGN [PMID 8463218, 10574991, 10781593]; PIGZ [PMID 15208306, 15632136]; SELENOI [PMID 8463218, 10191259, 10781593, 10893425, 12216837, 12221122 and 3 more].
PIGO catalyses a step that precedes the step catalysed by GPAA1 [PMID 8463218, 9356492, 9468317, 10727241, 10781593, 11483512 and 3 more]; PIGF [PMID 8463218, 10781593, 15208306, 15632136]; PIGG [PMID 8463218, 10781593, 15208306, 15632136]; PIGK [PMID 8463218, 9356492, 9468317, 10727241, 10781593, 11483512 and 3 more]; PIGS [PMID 8463218, 9356492, 9468317, 10727241, 10781593, 11483512 and 3 more]; PIGT [PMID 8463218, 9356492, 9468317, 10727241, 10781593, 11483512 and 3 more]; PIGU [PMID 8463218, 9356492, 9468317, 10727241, 10781593, 11483512 and 3 more]; PIGZ [PMID 8463218, 10781593, 15208306].
PIGO controls consumption of phosphatidylethanolamine [PMID 8463218, 10781593, 15208306, 15632136].
PIGO controls production of diglyceride [PMID 8463218, 10781593, 15208306, 15632136].
PIGO is in a complex with PIGF [PMID 14681455, 29484956, 32156170].